Participants:
- N-acetyl-alpha-neuraminosyl-(2->3)-beta-D-galactosyl-(1->3)-N-acetyl-D-galactosamine [N-acetyl-α-neuraminosyl-(2→3)-β-D-galactosyl-(1→3)-N-acetyl-D-galactosamine(1−)]: CHEBI:156406; formula C25H41N2O19, charge -1; SMILES CC(=O)N[C@H]1[C@H]([C@H](O)[C@H](O)CO)O[C@@](O[C@H]2[C@@H](O)[C@@H](CO)O[C@@H](O[C@H]3[C@@H](O)[C@@H](CO)OC(O)[C@@H]3NC(C)=O)[C@@H]2O)(C(=O)[O-])C[C@@H]1O
- CMP-N-acetyl-beta-neuraminate [CMP-N-acetyl-β-neuraminate(2−)]: CHEBI:57812; formula C20H29N4O16P, charge -2; SMILES CC(=O)N[C@H]1[C@H]([C@H](O)[C@H](O)CO)O[C@](OP(=O)([O-])OC[C@H]2O[C@@H](n3ccc(N)nc3=O)[C@H](O)[C@@H]2O)(C(=O)[O-])C[C@@H]1O
- N-acetyl-alpha-neuraminosyl-(2->3)-beta-D-galactosyl-(1->3)-[N-acetyl-alpha-neuraminosyl-(2->6)]-N-acetyl-D-galactosamine [N-acetyl-α-neuraminosyl-(2→3)-β-D-galactosyl-(1→3)-[N-acetyl-α-neuraminosyl-(2→6)]-N-acetyl-D-galactosamine(2−)]: CHEBI:156407; formula C36H57N3O27, charge -2; SMILES CC(=O)N[C@H]1[C@H]([C@H](O)[C@H](O)CO)O[C@@](OC[C@H]2OC(O)[C@H](NC(C)=O)[C@@H](O[C@@H]3O[C@H](CO)[C@H](O)[C@H](O[C@]4(C(=O)[O-])C[C@H](O)[C@@H](NC(C)=O)[C@H]([C@H](O)[C@H](O)CO)O4)[C@H]3O)[C@H]2O)(C(=O)[O-])C[C@@H]1O
- CMP [cytidine 5'-monophosphate(2−)]: CHEBI:60377; formula C9H12N3O8P, charge -2; SMILES Nc1ccn([C@@H]2O[C@H](COP(=O)([O-])[O-])[C@@H](O)[C@H]2O)c(=O)n1
- H(+) [hydron]: CHEBI:15378; formula H, charge 1; SMILES [H+]
Reaction SMILES (left to right): [H][C@@]1([C@H](O)[C@H](O)CO)O[C@@](O[C@H]2[C@@H](O)[C@@H](CO)O[C@@H](O[C@H]3[C@@H](O)[C@@H](CO)OC(O)[C@@H]3NC(C)=O)[C@@H]2O)(C(=O)[O-])C[C@H](O)[C@H]1NC(C)=O.[H][C@@]1([C@H](O)[C@H](O)CO)O[C@](OP(=O)([O-])OC[C@H]2O[C@@H](N3C=CC(N)=NC3=O)[C@H](O)[C@@H]2O)(C(=O)[O-])C[C@H](O)[C@H]1NC(C)=O>>[H][C@@]1([C@H](O)[C@H](O)CO)O[C@@](OC[C@H]2OC(O)[C@H](NC(C)=O)[C@@H](O[C@@H]3O[C@H](CO)[C@H](O)[C@H](O[C@]4(C(=O)[O-])C[C@H](O)[C@@H](NC(C)=O)[C@]([H])([C@H](O)[C@H](O)CO)O4)[C@H]3O)[C@H]2O)(C(=O)[O-])C[C@H](O)[C@H]1NC(C)=O.NC1=NC(=O)N([C@@H]2O[C@H](COP(=O)([O-])[O-])[C@@H](O)[C@H]2O)C=C1.[H+]
Status: approved, chemically balanced.

Enzymes curated in Swiss-Prot (2 proteins, 2 organisms):
- Mus musculus (Mouse): St6galnac4, Alpha-N-acetyl-neuraminyl-2,3-beta-galactosyl-1,3-N-acetyl-galactosaminide alpha-2,6-sialyltransferase (Q9R2B6; physiological direction left-to-right; experimental; PMID:10207017)
- Homo sapiens (Human): ST6GALNAC4, Alpha-N-acetyl-neuraminyl-2,3-beta-galactosyl-1,3-N-acetyl-galactosaminide alpha-2,6-sialyltransferase (Q9H4F1; physiological direction left-to-right; by similarity)

Literature: PMID:10207017, PMID:10601645

These participants make up RHEA:65288: N-acetyl-alpha-neuraminosyl-(2->3)-beta-D-galactosyl-(1->3)-N-acetyl-D-galactosamine + CMP-N-acetyl-beta-neuraminate = N-acetyl-alpha-neuraminosyl-(2->3)-beta-D-galactosyl-(1->3)-[N-acetyl-alpha-neuraminosyl-(2->6)]-N-acetyl-D-galactosamine + CMP + H(+)
Gene Ontology function: GO:0047290 alpha-N-acetylneuraminyl-2,3-beta-galactosyl-1,3-N-acetyl-galactosaminide 6-alpha-sialyltransferase activity
Specific form of: an alpha-Neu5Ac-(2->3)-beta-D-Gal-(1->3)-D-GlcNAc derivative + CMP-N-acetyl-beta-neuraminate = an alpha-Neu5Ac-(2->3)-beta-D-Gal-(1->3)-[alpha-Neu5Ac-(2->6)]-D-GlcNAc derivative + CMP + H(+) (RHEA:53896)
